MIR1179 (Homo sapiens): relations recorded in Comparative Toxicogenomics Database

MIR1179 is affected by benzo[a]pyrene [PMID 27901495].